Arl1: innate immunity interactions
Curated in InnateDB. Organism: Mus musculus.

Complex of 291 interactors (physical association; G3bp1 rna, Mug1 rna, Sepsecs rna, Kif24 rna, Rtn3 rna, Tmem210 rna, Bpifb5 rna, Bcas1 rna, Mamld1 rna, 4933411K16Rik rna, Mfge8 rna, Tead3 rna, Cope rna, P4htm rna, Dnttip1 rna, Rab11fip2 rna, Dnajc10 rna, Src rna, Fbxo28 rna, Fstl4 rna, Mrpl15 rna, Zc3h10 rna, Mob3b rna, Mt4 rna, Bdkrb1 rna, Hmox1 rna, 6030452D12Rik rna, Ubr3 rna, Ikbke rna, Ctnna1 rna, Dcaf7 rna, Kndc1 rna, Camk1g rna, Dcaf5 rna, Hira rna, Ranbp2 rna, Kpnb1 rna, Mink1 rna, BC025446 rna, 1700019G17Rik rna, Ddx17 rna, Taar9 rna, Pgf rna, Mapk8ip2 rna, Rps2 rna, Slc25a4 rna, Chid1 rna, Slc25a1 rna, Pycrl rna, Tmprss3 rna, Gm6460 rna, Draxin rna, Tnxb rna, Fus rna, Rangap1 rna, Stk17b rna, Gtpbp6 rna, Fgfr4 rna, Miox rna, 2310061C15Rik rna, Tnrc6c rna, Nlrc5 rna, Epn1 rna, Dlst rna, Neu1 rna, Asb13 rna, Rere rna, Luc7l2 rna, Srsf1 rna, Ccnc rna, Ebf4 rna, Chd4 rna, Mknk2 rna, Hadh rna, Scarf2 rna, 2310036O22Rik rna, Acsf2 rna, Cxcr4 rna, Ddi2 rna, Mtch2 rna, Zfp692 rna, Ifngr2 rna, March6 rna, Rundc3a rna, Snhg3 rna, Kpna2 rna, Sox15 rna, BC005537 rna, Hdac10 rna, Pcsk7 rna, Npm3 rna, Pfkl rna, Gabarap rna, Serpina10 rna, Ddx51 rna, Sdk2 rna, Csnk1g2 rna, Pi4ka rna, Rnf115 rna, Sumo3 rna, Gnpat rna, Masp2 rna, Tbrg4 rna, Vamp2 rna, Sdf2l1 rna, Alg9 rna, Cth rna, Parvg rna, Tssk5 rna, Sh3rf1 rna, Zranb2 rna, Sec24c rna, Recql5 rna, Psmd6 rna, Parl rna, Rsl24d1 rna, Rnf5 rna, Mdn1 rna, Rab4b rna, Rexo1 rna, Thumpd3 rna, Atp13a2 rna, Pou2af1 rna, Timm23 rna, Chd3 rna, Tmbim6 rna, Ifrd2 rna, Srsf5 rna, Gnas rna, Smg5 rna, Hnrnpab rna, Mal rna, Pex19 rna, Srpr rna, Rnf4 rna, Olfr1163 rna, Traf2 rna, Bap1 rna, Aspa rna, Shisa5 rna, Acaca rna, Ddx50 rna, Olfr684 rna, Rbx1 rna, Coq6 rna, Dtnb rna, Eif4g1 rna, Morc2a rna, Opn5 rna, Anapc2 rna, Lrrc33 rna, Rabggtb rna, Pdia6 rna, Tcf3 rna, Glt8d1 rna, Wdr61 rna, Inhbb rna, Adnp2 rna, Ilf3 rna, Ubp1 rna, Ranbp3 rna, R3hdm1 rna, Mcm7 rna, Xrn2 rna, Hiat1 rna, Mcm4 rna, Pa2g4 rna, P2rx4 rna, Dand5 rna, Slc29a1 rna, Elovl1 rna, Ccna2 rna, Rbm38 rna, Dtymk rna, Appbp2 rna, ORF61 rna, Mef2d rna, Mkrn1 rna, Tkt rna, Ddx49 rna, Dgkz rna, Amy1 rna, Nat10 rna, Ankzf1 rna, Cabin1 rna, Ptp4a2 rna, Lactb2 rna, Pml rna, Imp3 rna, Polr2d rna, Bst2 rna, Emd rna, 2010204K13Rik rna, D4Wsu53e rna, Lrrc71 rna, Rcl1 rna, Arhgap23 rna, Ahcy rna, Bhlhe40 rna, Cyb5r1 rna, Bag3 rna, Ivns1abp rna, Lphn1 rna, Ak2 rna, Spcs3 rna, Tug1 rna, Nedd8 rna, B4galt1 rna, Pitpnm2 rna, 2410001C21Rik rna, Actc1 rna, Rasal1 rna, Rnf123 rna, TDPOZ1 rna, 1300001I01Rik rna, Xrcc6bp1 rna, Rer1 rna, Cyb5b rna, Pcnp rna, Stmn1 rna, Nup62 rna, Gna11 rna, Ncapd2 rna, Dpp7 rna, Vipas39 rna, Arfgap1 rna, Cd72 rna, Mll2 rna, Klhdc2 rna, Mll3 rna, Rmnd1 rna, 2810008D09Rik rna, Wdr77 rna, Slc35c2 rna, Tlk2 rna, Pdcd6 rna, Irf3 rna, Rgl2 rna, Rrnad1 rna, Clk1 rna, BC005624 rna, Zcchc17 rna, Fermt3 rna, Dync1li1 rna, Ing4 rna, Ace rna, Mettl22 rna, Tef rna, Dnaja3 rna, Pafah1b3 rna, Pdcd11 rna, Atp2a1 rna, Sall1 rna, Ctsa rna, Atg4d rna, Rbm6 rna, Slc25a12 rna, Psmb7 rna, Dctn2 rna, Ino80 rna, Chtop rna, Fbxl3 rna, Bmi1 rna, Csnk1d rna, Arl1 rna, Clcn4-2 rna, Tuba3a rna, Oxct1 rna, Trim25 rna, Tbc1d23 rna, Pnp rna, Mbtd1 rna, Trim11 rna, Akt3 rna, Kif1c rna, Prpsap1 rna, Smap2 rna, Larp1 rna, Olfr456 rna, Supt4h1 rna, Spata2 rna, Uhrf1bp1l rna, Sae1 rna). rna immunoprecipitation, B cell, spleen, PMID 23553835
Eed interacts with Arl1 (physical association). coimmunoprecipitation, stem cell, embryo, PMID 24457600; affinity chromatography technology, PMID 24457600